Reaction: 2-[(2R,5Z)-2-carboxy-4-methylthiazol-5(2H)-ylidene]ethyl phosphate (MNXM1368924) = 2-(2-carboxy-4-methylthiazol-5-yl)ethyl phosphate (MNXM4961)
Mass and charge balanced.
Compounds:
- 2-[(2R,5Z)-2-carboxy-4-methylthiazol-5(2H)-ylidene]ethyl phosphate (MNXM1368924; metacycM:CPD-13575), C7H7NO6PS, charge -3, SMILES CC1=N[C@@H](C(=O)[O-])S/C1=C/COP(=O)([O-])[O-]
- 2-(2-carboxy-4-methylthiazol-5-yl)ethyl phosphate (MNXM4961; chebi:62890), C7H7NO6PS, charge -3, SMILES CC1=C(CCOP(=O)([O-])[O-])SC(C(=O)[O-])=N1

The same reaction in each source database:
- MetaCyc: 2-[(2R,5Z)-2-carboxy-4-methylthiazol-5(2H)-ylidene]ethyl phosphate => 2-(2-carboxy-4-methylthiazol-5-yl)ethyl phosphate

Names: thiazole tautomerase
EC numbers: 5.3.99.10 (thiazole tautomerase)
Source identifiers: MetaCyc RXN-12609
MetaNetX MNXR196296
